Candidate Homo sapiens genes, from OCR of the figure and alias matching: PARP1, POLB, POLE, POLG, XPC, PCNA

Caption: Overview of base excision repair, nucleotide excision repair and mismatch repair pathway. (a) Base excision repair (BER) pathway, including short-patch and long-patch BER sub-pathways. APE1: apurinic/apyrimidinic (AP) endonuclease 1; PAPR1: poly-ADP-ribose polymerase 1; POLB: polymerase beta; POLG: polymerase gamma; POLD/E: polymerase delta/epsilon; LIG1/3: DNA ligase I/III; FEN1: flap endonuclease 1. (b) Nucleotide excision repair (NER) pathway, including transcription-coupled NER (TC-NER) and global genome NER (GG-NER) pathways. XPC/XPD: xeroderma pigmentosum complementation group C/D; RAD23B: UV excision repair protein radiation sensitive 23 homolog B; TFIIH: transcription initiation factor IIH; ERCC1/XPF: DNA excision repair protein 1/xeroderma pigmentosum complementation group F. (c) DNA mismatch repair (MMR) pathway. MutS/MutL: DNA mismatch repair proteins; EXO1: DNA exonuclease 1; PCNA: proliferating cell nuclear antigen. Figures were adapted from Ko et al. 2012 [], Melis et al. 2013 [] and Brierley et al. 2013 [].
Paper: Role of Oxidative DNA Damage and Repair in Atrial Fibrillation and Ischemic Heart Disease. Liangyu Hu, et al. Int J Mol Sci. 2021 Apr;22(8):3838. PMC8068079, F2
Pathway figure: Base excision repair, nucleotide excision repair and mismatch repair pathway
